Possible Homo sapiens genes, matched automatically to the figure's text: MST1, LATS1, LATS2

Caption: Black lines indicate a current understanding of the Hippo signaling cascades that regulate YAP phosphorylation and stability, resulting in YAP cytoplasmic retention by 14-3-3 and proteasomal degradation by SCF(β-TrCP). Red lines indicate the novel findings presented in this report, showing that PR55α inhibits the MOB1-activated LATS1-S909/LATS2-S872 autophosphorylation that prevents YAP activation, while PR55α concomitantly inhibits YAP phosphorylation, both of which lead to YAP activation. Blue dotted lines indicate that PR55α activates MST1/2 levels and phosphorylation through an unknown mechanism
Paper: PR55α regulatory subunit of PP2A inhibits the MOB1/LATS cascade and activates YAP in pancreatic cancer cells. Ashley L. Hein, et al. Oncogenesis. 2019 Nov;8(11):63. PMC6817822, F9
Pathway figure: PR55A regulatory subunit of PP2A inhibits the MOB1/LATS cascade and activates YAP in pancreatic cancer cells
